NRP2
Organism: Homo sapiens
Protein name: Neuropilin-2

Ligands in cell-cell communication lists:
- VEGFA (Vascular endothelial growth factor A, long form): listed by Baccin 2019 (via LIANA), CellPhoneDB (via LIANA), CellPhoneDB v5, CellTalkDB, Cellinker (via LIANA), ConnectomeDB2025, EMBRACE (via LIANA), ICELLNET (via LIANA), ICELLNET v2, LIANA consensus, LRdb, NicheNet v1, NicheNet v2, OmniPath ligrecextra, Pavlicev 2017, Qiao 2014, Ramilowski 2015, Raredon 2019, connectomeDB2020, iTALK; Signaling by Vascular endothelial growth factor; ligand-receptor; Growth factor; secreted ligand; literature supported; stimulation; growth factor; VEGF; PMID 11181169, 10748121, 16621967, 26991001, 17595163
- PGF (Placenta growth factor): listed by CellPhoneDB (via LIANA), CellPhoneDB v5, CellTalkDB, Cellinker (via LIANA), ConnectomeDB2025, EMBRACE (via LIANA), ICELLNET (via LIANA), ICELLNET v2, LIANA consensus, LRdb, NicheNet v1, NicheNet v2, OmniPath ligrecextra, Qiao 2014, Ramilowski 2015, connectomeDB2020, iTALK; Signaling by Placenta growth factor; ligand-receptor; Growth factor; secreted ligand; literature supported; predicted; growth factor; PMID 12613545, 10748121, 16189514
- SEMA3C (Semaphorin-3C): listed by Baccin 2019 (via LIANA), CellPhoneDB (via LIANA), CellPhoneDB v5, CellTalkDB, ConnectomeDB2025, EMBRACE (via LIANA), HPMR (via LIANA), ICELLNET (via LIANA), ICELLNET v2, LRdb, NicheNet v1, NicheNet v2, OmniPath ligrecextra, Ramilowski 2015, Raredon 2019, connectomeDB2020, iTALK; Signaling by Semaphorin; ligand-receptor; Semaphorin; secreted ligand; inferred from the human pair; literature supported; stimulation; Semaphorins; PMID 29067024, 10196546, 9331348, 16816121
- SEMA3F (Semaphorin-3F): listed by Baccin 2019 (via LIANA), CellPhoneDB (via LIANA), CellPhoneDB v5, CellTalkDB, ConnectomeDB2025, EMBRACE (via LIANA), HPMR (via LIANA), ICELLNET (via LIANA), ICELLNET v2, LRdb, NicheNet v1, NicheNet v2, OmniPath ligrecextra, Ramilowski 2015, Raredon 2019, connectomeDB2020, iTALK; Signaling by Semaphorin; ligand-receptor; Semaphorin; secreted ligand; literature supported; stimulation; Semaphorins; PMID 29067024, 25068647, 15721238, 9883722, 26156437, 9331348, 9856463, 16816121, 20387901
- VEGFC (Vascular endothelial growth factor C): listed by Baccin 2019 (via LIANA), CellTalkDB, Cellinker (via LIANA), ConnectomeDB2025, EMBRACE (via LIANA), ICELLNET (via LIANA), ICELLNET v2, LIANA consensus, LRdb, NicheNet v1, NicheNet v2, OmniPath ligrecextra, Qiao 2014, Ramilowski 2015, Raredon 2019, connectomeDB2020, iTALK; Growth factor; secreted ligand; literature supported; stimulation; growth factor; VEGF; PMID 16621967, 8612600, 16816121, 25752543
- SEMA3A (Semaphorin-3A): listed by Baccin 2019 (via LIANA), CellTalkDB, Cellinker (via LIANA), ConnectomeDB2025, EMBRACE (via LIANA), LIANA consensus, LRdb, NicheNet v2, OmniPath ligrecextra, Ramilowski 2015, connectomeDB2020, iTALK; secreted ligand; inferred from the human pair; literature supported; PMID 21059704, 26633812
- SEMA3B (Semaphorin-3B): listed by Baccin 2019 (via LIANA), CellTalkDB, ConnectomeDB2025, EMBRACE (via LIANA), LRdb, NicheNet v1, NicheNet v2, OmniPath ligrecextra, Ramilowski 2015, connectomeDB2020, iTALK; secreted ligand; inferred from the human pair; literature supported; predicted; stimulation; PMID 10196546, 25335892, 16189514
- SEMA3G (Semaphorin-3G): listed by Baccin 2019 (via LIANA), CellTalkDB, ConnectomeDB2025, EMBRACE (via LIANA), LRdb, NicheNet v2, OmniPath ligrecextra, Ramilowski 2015, connectomeDB2020, iTALK; secreted ligand; inferred from the human pair; literature supported; PMID 19887479, 16098142, 27880905, 27439112
- SEMA4F (Semaphorin-4F): listed by Baccin 2019 (via LIANA), CellTalkDB, Cellinker (via LIANA), EMBRACE (via LIANA), LIANA consensus, LRdb, NicheNet v2, OmniPath ligrecextra, Ramilowski 2015, iTALK; literature supported; PMID 9856463
- VEGFD (Vascular endothelial growth factor D): listed by CellTalkDB, Cellinker (via LIANA), ConnectomeDB2025, LIANA consensus, LRdb, NicheNet v1, NicheNet v2, OmniPath ligrecextra, Qiao 2014, connectomeDB2020; secreted ligand; predicted; stimulation; PMID 16816121, 9435229
- NRG2 (Pro-neuregulin-2, membrane-bound isoform): listed by Cellinker (via LIANA), LIANA consensus, NicheNet v2
- RARRES1 (Retinoic acid receptor responder protein 1): listed by Cellinker (via LIANA), LIANA consensus, NicheNet v2
- SEMA3E (Semaphorin-3E): listed by Cellinker (via LIANA), LIANA consensus, NicheNet v2
- FIGF: listed by Ramilowski 2015, iTALK; literature supported; growth factor
- SEMA3D (Semaphorin-3D): listed by ConnectomeDB2025, NicheNet v2; inferred from the human pair; PMID 15456815
- ANGPTL4 (Angiopoietin-related protein 4): listed by ConnectomeDB2025; PMID 31545295
- FCRL6 (Fc receptor-like protein 6): listed by NicheNet v2
- FLT4 (Vascular endothelial growth factor receptor 3): listed by Cellinker (via LIANA)
- HGF (Hepatocyte growth factor): listed by ConnectomeDB2025; PMID 18065694
- NFASC (Neurofascin): listed by NicheNet v2
- SIGLEC7 (Sialic acid-binding Ig-like lectin 7): listed by NicheNet v2